polysaccharide biosynthesis protein PslH
KEGG ortholog K21001
Symbol: pslH

## Pathways
Exopolysaccharide biosynthesis (map00543)
Biofilm formation - Pseudomonas aeruginosa (map02025)

## Functional classification
KEGG Orthology (KO) > Brite Hierarchies > Protein families: metabolism > Glycosyltransferases
Glycosyltransferases > Polysaccharide > Bacterial polysaccharide (excluding LPS)

## Genes in model organisms
Pseudomonas aeruginosa PAO1: pslH

## Cross-references
COG: COG0438
CAZy: GT4

## References
Jackson KD et al. Identification of psl, a locus encoding a potential exopolysaccharide that is essential for Pseudomonas aeruginosa PAO1 biofilm formation. J Bacteriol 186:4466-75 (2004) PMID:15231778
